SNIP1 (Smad nuclear interacting protein 1)
Signalling relations curated in SPIKE. Organism: Homo sapiens.

- Upstream: ATM regulates (effect not stated) SNIP1 by phosphorylation [Matsuoka 2007, PMID 17525332]
- Interacts with: PIAS1 (Y2H) [PMID 15231748]; MAX (Y2H) [PMID 17145710]; EIF3C (Y2H) [PMID 15231748]; DVL2 (Y2H) [PMID 16189514, 17145710]; GMEB1 (Y2H) [PMID 15231748]; TDG (Y2H) [PMID 15231748]; PIAS4 (Y2H) [PMID 15231748]; SON (Y2H) [PMID 15231748]; SP100 (Y2H) [PMID 15231748]; ZNF451 (Y2H) [PMID 15231748]; CREBBP [PMID 10887155]; EP300 [PMID 10887155]; SETDB1 (Y2H) [PMID 15231748]; HIPK1 (Y2H) [PMID 15231748]; SF3B1 (Y2H) [PMID 15231748]; ZMYM5 (Y2H) [PMID 15231748]; FAF1 (Y2H) [PMID 15231748]; ZCCHC7 (Y2H) [PMID 15231748]; SMAD4 [PMID 10887155]; ZMYM2 (Y2H) [PMID 15231748]; RNPS1 (Y2H) [PMID 17145710]; UBE2I (Y2H) [PMID 15231748]; TOPORS (Y2H) [PMID 15231748]; MYC (Y2H) [PMID 17145710]